Pathway figure: PI3K/AKT signaling pathway in gallbladder carcinoma
Paper: The role of PI3K/AKT signaling pathway in gallbladder carcinoma. Zeyu Wu, et al. Am J Transl Res. 2022;14(7):4426-4442. PMC9360899, F2
Text mining of the figure suggests these Homo sapiens genes: PTEN, FAS, BAX, XIAP

Caption: OrA is a Chinese herbal extract that can have an anticancer effect by upregulating PTEN and decreasing AKT. In in vivo experiments using a rat model of GBC compared two groups, one injected with saline and one injected with OrA. The results suggested that the OrA treatment group showed suppressed tumor growth compared with the control group. In vitro, OrA inhibits cellular proliferation, promotes apoptosis, and inhibits cell migration and invasion. Furthermore, OrA treatment increases the expression levels of caspase-3 and caspase-8 in a dose-dependent manner to cause apoptosis by promoting mitochondrial apoptosis.
